homocysteine and cysteine interconversion

Source: MetaCyc pathway diagram

Processes:
1. L-homocysteine + ser <=> L-cystathionine + H2O
   catalysed by: cystathionine β-synthase (needs or is activated by SAM, heme c, PLP); Cys4; cystathionine β-synthase (needs or is activated by hydroxylamine, PLP); CysK
2. H2O + L-cystathionine => ammonium + 2-oxobutanoate + cys
   catalysed by: Cys3; cystathionine γ-lyase; CSE
3. O-succinyl-L-homoserine + cys => succinate + L-cystathionine + H+
   catalysed by: cystathionine γ-synthase; MetB
4. H2O + L-cystathionine => L-homocysteine + ammonium + pyruvate
   catalysed by: cystathionine β-lyase [peroxisomal membrane]; MalY; MetC (needs or is activated by PLP) (inhibited by (2S,3E)-2-amino-4-(2-aminoethoxy)but-3-enoate, trifluoroalanine, cys); CBL1 (needs or is activated by PLP [chloroplast]) (inhibited by (2S,3E)-2-amino-4-(2-aminoethoxy)but-3-enoate [chloroplast]); MetC

Identifier: PWY-801
